# hsa-miR-6829-5p

Organism: Homo sapiens
Source: miRTarBase
Content: experimentally tested microRNA to target interactions; genes are those of the organism named

Weak evidence from HITS-CLIP, PMID 19536157 (6):
RAC3 SLC2A8 SLC39A11 ZSCAN25 DAO HLA-B

Weak evidence from HITS-CLIP, PMID 23313552 (3):
COX6B1 TECPR2 WARS1

Weak evidence from HITS-CLIP, PMID 23824327 (7):
- ELK1 (ETS transcription factor ELK1)
- GDE1 (glycerophosphodiester phosphodiesterase 1)
- GRK3 (G protein-coupled receptor kinase 3)
- MED28 (mediator complex subunit 28)
- POU2F3 (POU class 2 homeobox 3)
- RAD54L2 (RAD54 like 2)
- TIAL1 (TIA1 cytotoxic granule associated RNA binding protein like 1)

Weak evidence from HITS-CLIP, PMID 28735896 (1):
ANKLE1

Weak evidence from PAR-CLIP, PMID 20371350 (4):
- DMRT2 (doublesex and mab-3 related transcription factor 2)
- MRPL17 (mitochondrial ribosomal protein L17)
- RNF4 (ring finger protein 4)
- TAF8 (TATA-box binding protein associated factor 8)

Weak evidence from PAR-CLIP, PMID 21572407 (1):
CBY1

Weak evidence from PAR-CLIP, PMID 22012620 (1):
FADS6

Weak evidence from PAR-CLIP, PMID 22100165 (1):
- TIMM8B (translocase of inner mitochondrial membrane 8 homolog B)

Weak evidence from PAR-CLIP, PMID 23446348 (5):
E2F1, ORC5, POLR3G, SCAF4, SPTBN2

Weak evidence from PAR-CLIP, PMID 23592263 (14):
- CCNF (cyclin F)
- CERS1 (ceramide synthase 1)
- KBTBD12 (kelch repeat and BTB domain containing 12)
- MKNK2 (MAPK interacting serine/threonine kinase 2)
- MLEC (malectin)
- PHF19 (PHD finger protein 19)
- PLXND1 (plexin D1)
- POM121C (POM121 transmembrane nucleoporin C)
- PRX (periaxin)
- SKI (SKI proto-oncogene)
- SLC35H1 (solute carrier family 35 member H1)
- STK11 (serine/threonine kinase 11)
- TMEM109 (transmembrane protein 109)
- TMEM91 (transmembrane protein 91)

Weak evidence from PAR-CLIP, PMID 24398324 (1):
PIAS4

Weak evidence from PAR-CLIP, PMID 26701625 (25):
- FGF19 (fibroblast growth factor 19)
- NFIC (nuclear factor I C)
- COL1A1 (collagen type I alpha 1 chain)
- HIC2 (HIC ZBTB transcriptional repressor 2)
- ADGRL1 (adhesion G protein-coupled receptor L1)
- SLC7A1 (solute carrier family 7 member 1)
- UBALD2 (UBA like domain containing 2)
- TMEM127 (transmembrane protein 127)
- MAP4 (microtubule associated protein 4)
- AKT1S1 (AKT1 substrate 1)
- FBXW8 (F-box and WD repeat domain containing 8)
- PKM (pyruvate kinase M1/2)
- FBXL18 (F-box and leucine rich repeat protein 18)
- CLDN4 (claudin 4)
- INAFM1 (InaF motif containing 1)
- LARP1 (La ribonucleoprotein 1, translational regulator)
- BARX2 (BARX homeobox 2)
- MAP1S (microtubule associated protein 1S)
- TRIM28 (tripartite motif containing 28)
- NRBP1 (nuclear receptor binding protein 1)
- SLC7A5 (solute carrier family 7 member 5)
- SEC22C (SEC22 homolog C, vesicle trafficking protein)
- PLCD1 (phospholipase C delta 1)
- WBP2 (WW domain binding protein 2)
- NACC1 (nucleus accumbens associated 1)

Weak evidence from PAR-CLIP, PMID 27292025 (6):
- ABCG8 (ATP binding cassette subfamily G member 8)
- ORC6 (origin recognition complex subunit 6)
- RAPGEF1 (Rap guanine nucleotide exchange factor 1)
- SENP2 (SUMO specific peptidase 2)
- SLC12A7 (solute carrier family 12 member 7)
- TBC1D28 (TBC1 domain family member 28)
